Curated chemical-gene interactions, Comparative Toxicogenomics Database
Organism: Mus musculus

Effects on cell and tissue processes:
- [bisphenol F affects heterocycle metabolic process] which results in increased abundance of the compound, in Liver (PMID 38685157)

Compound: methylimidazoleacetic acid (MeSH C002667)
